EC 2.1.1.211: tRNA(Ser) (uridine(44)-2'-O)-methyltransferase

Reaction catalysed:
- uridine(44) in tRNA(Ser) + S-adenosyl-L-methionine = 2'-O-methyluridine(44) in tRNA(Ser) + S-adenosyl-L-homocysteine + H(+)
Comments:
- The 2'-O-methylation of uridine(44) contributes to stability of tRNA(Ser)(CGA).
- Formerly EC 2.1.1.n2.
Class: Transferases (EC 2.-.-.-) > Transferring one-carbon groups (EC 2.1.-.-) > Methyltransferases (EC 2.1.1.-)
Rhea reactions: uridine(44) in tRNA(Ser) + S-adenosyl-L-methionine = 2'-O-methyluridine(44) in tRNA(Ser) + S-adenosyl-L-homocysteine + H(+) (RHEA:43100)

Swiss-Prot proteins (18 in 18 organisms):
- Aspergillus fumigatus (strain ATCC MYA-4609 / CBS 101355 / FGSC A1100 / Af293) (Neosartorya fumigata): trm44 (Q4WCV5)
- Aspergillus nidulans (strain FGSC A4 / ATCC 38163 / CBS 112.46 / NRRL 194 / M139) (Emericella nidulans): trm44 (Q5ASK9)
- Aspergillus oryzae (strain ATCC 42149 / RIB 40) (Yellow koji mold): trm44 (Q2U6Q1)
- Caenorhabditis briggsae: CBG24265 (Q60K16)
- Caenorhabditis elegans: C23G10.7 (Q45EK7)
- Candida glabrata (strain ATCC 2001 / BCRC 20586 / JCM 3761 / NBRC 0622 / NRRL Y-65 / CBS 138) (Yeast) (Nakaseomyces glabratus): TRM44 (Q6FKD6)
- Debaryomyces hansenii (strain ATCC 36239 / CBS 767 / BCRC 21394 / JCM 1990 / NBRC 0083 / IGC 2968) (Yeast) (Torulaspora hansenii): TRM44 (Q6BRY1)
- Drosophila melanogaster (Fruit fly): trmt44 (Q9VHB9)
- Eremothecium gossypii (strain ATCC 10895 / CBS 109.51 / FGSC 9923 / NRRL Y-1056) (Yeast) (Ashbya gossypii): TRM44 (Q751E7)
- Gibberella zeae (strain ATCC MYA-4620 / CBS 123657 / FGSC 9075 / NRRL 31084 / PH-1) (Wheat head blight fungus) (Fusarium graminearum): TRM44 (Q4I1M9)
- Homo sapiens (Human): TRMT44 (Q8IYL2)
- Kluyveromyces lactis (strain ATCC 8585 / CBS 2359 / DSM 70799 / NBRC 1267 / NRRL Y-1140 / WM37) (Yeast) (Candida sphaerica): TRM44 (Q6CR42)
- Mus musculus (Mouse): Trmt44 (Q9D2Q2)
- Neurospora crassa (strain ATCC 24698 / 74-OR23-1A / CBS 708.71 / DSM 1257 / FGSC 987): trm44 (Q7SE80)
- Saccharomyces cerevisiae (strain ATCC 204508 / S288c) (Baker's yeast): TRM44 (Q02648)
- Schizosaccharomyces pombe (strain 972 / ATCC 24843) (Fission yeast): trm44 (O74516)
- Xenopus laevis (African clawed frog): trmt44 (Q4KLT3)
- Yarrowia lipolytica (strain CLIB 122 / E 150) (Yeast) (Candida lipolytica): TRM44 (Q6C7U7)
